CTP biosynthesis via de novo pathway in Chlamydia pneumoniae (Chlamydophila pneumoniae)

Class: Pyrimidine metabolism

Sub-pathway: UDP from UMP (UMPK route)
Step 1 of 1: Uridylate kinase, gene pyrH (CPn_0698), UniProt Q9Z7K7, EC 2.7.4.22
  UMP + ATP = UDP + ADP [RHEA:24400]
  Regulation: Inhibited by UTP.
  Location: Cytoplasm
  Evidence for the pathway: by sequence model

Sub-pathway: CTP from UDP
Step 2 of 2: CTP synthase, gene pyrG (CPn_0236), UniProt Q9Z8U8, EC 6.3.4.2
  UTP + L-glutamine + ATP + H2O = CTP + L-glutamate + ADP + phosphate + 2 H(+) [RHEA:26426]
  L-glutamine + H2O = L-glutamate + NH4(+) [RHEA:15889]
  UTP + NH4(+) + ATP = CTP + ADP + phosphate + 2 H(+) [RHEA:16597]
  Regulation: Allosterically activated by GTP, when glutamine is the substrate; GTP has no effect on the reaction when ammonia is the substrate. The allosteric effector GTP functions by stabilizing the protein conformation that binds the tetrahedral intermediate(s) formed during glutamine hydrolysis. Inhibited by the product CTP, via allosteric rather than competitive inhibition.
  Evidence for the pathway: by sequence model
